Reaction: beta-D-ribofuranose (MNXM3548) [side 1] = beta-D-ribofuranose (MNXM3548) [side 2]
Mass and charge balanced. Transport between compartments.
Compounds:
- beta-D-ribofuranose (MNXM3548; chebi:47002), C5H10O5, charge 0, SMILES OC[C@H]1O[C@@H](O)[C@H](O)[C@@H]1O

The same reaction in each source database:
- ModelSEED: beta-D-Ribofuranose [outside] = beta-D-Ribofuranose [inside]

Names: TRANS-RXNAVI-12507.ce.brachyexp.CPD0-1108_CPD0-1108

Source identifiers: ModelSEED rxn29249
MetaNetX MNXR178673
